MAP1LC3A: pathway-derived functional interactions
Reactome functional interaction network. Organism: Homo sapiens.

MAP1LC3A is acted on by [activation] BECN1, CHMP2A, CHMP2B, CHMP3, CHMP4A, CHMP4B, CHMP4C, CHMP6, CHMP7, PIK3C3, PIK3R4, UVRAG.
MAP1LC3A is acted on by [catalysis] ATG4B.
MAP1LC3A is functionally linked, without direction, to [same complex, shared input] ATG12, ATG5, FUNDC1, MFN1, MFN2, MTERF3, SQSTM1, TOMM20, VDAC1, VDAC2.
MAP1LC3A is functionally linked, without direction, to [shared input] ATG7.